# aurachin C:NADPH:oxygen oxidoreductase (4-hydroxy-2-methyl-3-oxo-4-farnesyl-3,4-dihydroquinoline-1-oxide-forming)
KEGG reaction R11383

## Equation
Aurachin C + NADPH + H+ + Oxygen <=> 4-Hydroxy-2-methyl-3-oxo-4-[(2E,6E)-farnesyl]-3,4-dihydroquinoline 1-oxide + NADP+ + H2O

## Compounds
* H2O (C00001, H2O)
* NADPH (C00005, C21H30N7O17P3)
* NADP+ (C00006, C21H29N7O17P3)
* Oxygen (C00007, O2)
* H+ (C00080, H)
* 4-Hydroxy-2-methyl-3-oxo-4-[(2E,6E)-farnesyl]-3,4-dihydroquinoline 1-oxide (C21141, C25H33NO3)
* Aurachin C (C21330, C25H33NO2)

## Substrate-product pairs
* 4-Hydroxy-2-methyl-3-oxo-4-[(2E,6E)-farnesyl]-3,4-dihydroquinoline 1-oxide / Aurachin C (RC03422)

## Pathways
* Biosynthesis of various antibiotics (map00998)
* Metabolic pathways (map01100)
* Biosynthesis of secondary metabolites (map01110)

## Modules
* Aurachin biosynthesis, anthranilate => aurachin A (M00848)

## Enzymes
* aurachin C monooxygenase/isomerase (EC 1.14.13.222)

## Orthologs
* aurachin C monooxygenase/isomerase (auaG, K21272)

## Comment
* two-step reaction (see R11385+R11386)

## Cross-references
* RHEA: 49007
